Reaction: H2O + Cholesteryl stearate <-> Cholesterol + Stearate (SABIO-RK)
MetaNetX Reaction: MNXR130923

Streptomyces sp.: sterol esterase (EC 3.1.1.13), che (Q2AAT6). Source: Novel cholesterol esterase secreted by Streptomyces persists during aqueous long-term storage (PMID 16503286).
  H2O + Cholesteryl stearate => Cholesterol + Stearate; activated by Triton X-100; pH 7, 37 °C; concentration(Cholesteryl stearate) 0 to 0.0002 M, concentration(Triton X-100) 3.33 mg/ml, Km(Cholesteryl stearate) 0.007 M, kcat 70.8 s^-1